# Grk1

Organism: Rattus norvegicus
Source: iPTMnet
Note: the organism is that of the substrates

Substrates (phosphorylation sites) (1):
- Grk1 (G protein-coupled receptor kinase 1): S21 (UniProt); PMID 21504899
